# ACS, acetyl-CoA synthetase (Arabidopsis thaliana)

Lipid-related gene in the LIPID MAPS Proteome Database (LMP009751). Gene ID 833655. UniProt B9DGD6.

Synonyms: acetyl-CoA synthetase; ACS
Alternate names: acetyl-CoA synthetase
EC Number: 6.2.1.1
Catalytic Activity: ATP + acetate + CoA = AMP + diphosphate + acetyl-CoA. {ECO:0000269 PubMed:10859180}.
Function: Catalyzes the production of acetyl-CoA, an activated form of acetate that can be used for lipid synthesis or for energy generation. May play a limited role in the biosynthesis of lipids. {ECO:0000269 PubMed:10859180, ECO:0000269 PubMed:12051672}.
Similarity: Belongs to the ATP-dependent AMP-binding enzyme family. {ECO:0000305}.
Subcellular Location: Plastid, chloroplast. Glyoxysome.
Tissue Specificity: Expressed in leaves, flower buds and young flowers. {ECO:0000269 PubMed:10859180}.
KEGG pathways: Carbon metabolism; Glycolysis / Gluconeogenesis; Pyruvate metabolism
Reactome pathways: Ethanol oxidation
GO function: AMP binding (IEA); ATP binding (IEA); acetate-CoA ligase activity (IMP)
GO process: acetate metabolic process (IMP); acetyl-CoA biosynthetic process from acetate (IEA); fatty acid metabolic process (IEA)
GO component: chloroplast (IDA); chloroplast stroma (IDA); cytosol (IDA); glyoxysome (IEA)
Domains: AMP-binding enzyme C-terminal domain; AMP-binding, conserved site; AMP-dependent synthetase/ligase; Acetate-CoA ligase